# Male hypogonadism
KEGG disease H02027
Category: Endocrine and metabolic disease

Hypogonadism in male patients is characterized by a deficiency in testosterone - a critical hormone for sexual, cognitive, and body function and development. Low testosterone levels may be due to testicular, hypothalamic, or pituitary abnormalities.

Drugs:
Fluoxymesterone (males)
Testosterone undecanoate

Subgroups:
46,XY disorders of sex development
Fertile eunuch syndrome

Classification:
Human diseases in ICD-11 classification > 05 Endocrine, nutritional or metabolic diseases > Endocrine diseases > Disorders of the gonadal hormone system > 5A81  Testicular dysfunction or testosterone-related disorders

Comment:
See also Hypogonadotropic hypogonadism [DS:H00255], Hypopituitarism, [DS:H01700], Abnormal pituitary gonadotropin secretion [DS:H01860], and Prader-Willi syndrome [DS:H00478].

Cross-references:
ICD-11: 5A81.1
MeSH: D007006

References:
Kumar P et al. Male hypogonadism: Symptoms and treatment. J Adv Pharm Technol Res 1:297-301 (2010) doi:10.4103/0110-5558.72420
Carnegie C. Diagnosis of hypogonadism: clinical assessments and laboratory tests. Rev Urol 6 Suppl 6:S3-8 (2004)
